emamectin benzoate
organism not stated, Comparative Toxicogenomics Database, MeSH C108024

Emamectin benzoate affects the expression of:
- PLAUR, SERPINE1 (PMID 21788198)

Emamectin benzoate results in decreased expression of:
- CCL2 (PMID 21788198)
